Text mining of the figure suggests these Homo sapiens genes: ATP8A2, WDTC1, MTG1, BRCA2, FANCD2, PSEN1, FMN1, APRT, MFAP1

Caption: The riboflavin biosynthetic pathway. The gene names are written in italic, while the iSM996 reaction IDs are written in red colour. Abbreviations for metabolites: GTP (guanosine-5′-triphosphate), 5a65prau (5-amino-6-(5-phosphoribitylamino)uracil), 5a6Drau (5-amino-6-(D-ribitylamino) uracil, D-ribul 5-P (D-ribulose 5-phosphate), 2h3obp (2-hydroxy-3-oxobutyl phosphate), 67dm81Drl (6,7-dimethyl-8-(1-D-ribityl) lumazine production). Abbreviations for genes: KmRIB3 (3,4-dihydroxy-2-butanone-4-phosphate synthase), KmRIB4 (lumazine synthase), KmRIB5 (riboflavin synthase), KmFMN1 (riboflavin kinase), KmFAD1 (FAD synthetase), KmLTP1 (putative protein phosphotyrosine phosphatase), KmNPP1 (nucleotide pyrophosphatase/phosphodiesterase)
Paper: Reconstruction and analysis of a Kluyveromyces marxianus genome-scale metabolic model. Simonas Marcišauskas, et al. BMC Bioinformatics. 2019;20:551. PMC6833147, F4
Pathway figure: The riboflavin biosynthetic pathway
